Reaction: UDP + N-acetyl-D-glucosaminyllipopolysaccharides = UDP-N-acetyl-alpha-D-glucosamine + Lipopolysaccharide
Not balanced or not checked.
Compounds:
- UDP (MNXM1102128; chebi:58223), C9H11N2O12P2, charge -3, SMILES O=C1C=CN([C@@H]2O[C@H](COP(=O)([O-])OP(=O)([O-])[O-])[C@@H](O)[C@H]2O)C(=O)N1
- N-acetyl-D-glucosaminyllipopolysaccharides (MNXM63497; chebi:21532)
- UDP-N-acetyl-alpha-D-glucosamine (MNXM1104529; chebi:57705), C17H25N3O17P2, charge -2, SMILES CC(=O)N[C@H]1[C@@H](OP(=O)([O-])OP(=O)([O-])OC[C@H]2O[C@@H](N3C=CC(=O)NC3=O)[C@H](O)[C@@H]2O)O[C@H](CO)[C@@H](O)[C@@H]1O
- Lipopolysaccharide (MNXM738757; keggC:C00338)

The same reaction in each source database:
- KEGG: UDP-N-acetyl-alpha-D-glucosamine + Lipopolysaccharide <=> UDP + N-Acetyl-D-glucosaminyllipopolysaccharide

Names: UDP-N-acetyl-D-glucosamine:lipopolysaccharide N-acetylglucosaminyltransferase; lipopolysaccharide N-acetylglucosaminyltransferase
EC numbers: 2.4.1.56 (lipopolysaccharide N-acetylglucosaminyltransferase)
Source identifiers: KEGG R01996
MetaNetX MNXR147473
